# Linavonkibart (USAN/INN)
KEGG drug D12801

Properties
  Formula: C6410H9876N1692O2032S48
  Exact mass: 144602.8072
  Mol weight: 144692.33
  Type: Peptide Monoclonal antibody
  Sequence: (Heavy chain) EVQLVESGGG LVQPGGSLRL SCTASGFTFS SFSMDWVRQA PGKGLEWVSY ISPSADTIYY ADSVKGRFTI SRDNAKNTLY LQMNSLRAED TAVYYCARGV LDYGDMLMPW GQGTLVTVSS ASTKGPSVFP LAPCSRSTSE STAALGCLVK DYFPEPVTVS WNSGALTSGV HTFPAVLQSS GLYSLSSVVT VPSSSLGTKT YTCNVDHKPS NTKVDKRVES KYGPPCPPCP APEFLGGPSV FLFPPKPKDT LMISRTPEVT CVVVDVSQED PEVQFNWYVD GVEVHNAKTK PREEQFNSTY RVVSVLTVLH QDWLNGKEYK CKVSNKGLPS SIEKTISKAK GQPREPQVYT LPPSQEEMTK NQVSLTCLVK GFYPSDIAVE WESNGQPENN YKTTPPVLDS DGSFFLYSRL TVDKSRWQEG NVFSCSVMHE ALHNHYTQKS LSLSLG (Light chain) DIQMTQSPSS LSASVGDRVT ITCQASQDIT NYLNWYQQKP GKAPKLLIYD ASNLETGVPS RFSGSGSGTD FTFTISSLQP EDIATYYCQQ ADNHPPWTFG GGTKVEIKRT VAAPSVFIFP PSDEQLKSGT ASVVCLLNNF YPREAKVQWK VDNALQSGNS QESVTEQDSK DSTYSLSSTL TLSKADYEKH KVYACEVTHQ GLSSPVTKSF NRGEC (Disulfide bridge: H22-H96, H134-L215, H147-H203, H226-H'226, H229-H'229, H261-H321, H367-H425, H'22-H'96, H'134-L'215, H'147-H'203, H'261-H'321, H'367-H'425, L23-L88, L135-L195, L'23-L'88, L'135-L'195)

Efficacy
  Antineoplastic, Transforming growth factor beta 1 inhibitor

Targets
  TGFB1

Pathways of the targets
  Cytokine-cytokine receptor interaction (hsa04060)
  TGF-beta signaling pathway (hsa04350)

Classification
  Target-based classification of drugs > Signaling molecules and receptors > Cytokines > Transforming growth factors (RSTK-binding) > TGFB1

Cross-references
  CAS: 2640981-30-0
  PubChem: 497621214
